EC 1.2.1.88: L-glutamate gamma-semialdehyde dehydrogenase

Reaction catalysed:
- L-glutamate 5-semialdehyde + NAD(+) + H2O = L-glutamate + NADH + 2 H(+)
Other names: 1-pyrroline-5-carboxylate dehydrogenase; Delta(1)-pyrroline-5-carboxylate dehydrogenase; pyrroline-5-carboxylate dehydrogenase
Comments:
- This enzyme catalyzes the irreversible oxidation of glutamate-gamma-semialdehyde to glutamate as part of the proline degradation pathway.
- (S)-1-pyrroline-5-carboxylate, the product of the first enzyme of the pathway (EC 1.5.5.2) is in spontaneous equilibrium with its tautomer L-glutamate gamma-semialdehyde.
- In many bacterial species, both activities are carried out by a single bifunctional enzyme.
- The enzyme can also oxidize other 1-pyrrolines, e.g. 3-hydroxy-1-pyrroline-5-carboxylate is converted into 4-hydroxyglutamate and (R)-1-pyrroline-5-carboxylate is converted into D-glutamate.
- NADP(+) can also act as acceptor, but with lower activity.
- Formerly EC 1.5.1.12.
Class: Oxidoreductases (EC 1.-.-.-) > Acting on the aldehyde or oxo group of donors (EC 1.2.-.-) > With NAD(+) or NADP(+) as acceptor (EC 1.2.1.-)
Rhea reactions: (S)-1-pyrroline-5-carboxylate + NAD(+) + 2 H2O = L-glutamate + NADH + H(+) (RHEA:16417); (S)-1-pyrroline-5-carboxylate + NADP(+) + 2 H2O = L-glutamate + NADPH + H(+) (RHEA:24882); (3R,5S)-1-pyrroline-3-hydroxy-5-carboxylate + NADP(+) + 2 H2O = (4S)-4-hydroxy-L-glutamate + NADPH + H(+) (RHEA:24943); L-glutamate 5-semialdehyde + NAD(+) + H2O = L-glutamate + NADH + 2 H(+) (RHEA:30235); (3R,5S)-1-pyrroline-3-hydroxy-5-carboxylate + NAD(+) + 2 H2O = (4S)-4-hydroxy-L-glutamate + NADH + H(+) (RHEA:31155)
Cofactors recorded on its proteins: FAD (5)
Pathways recorded on its proteins:
- Amino-acid degradation; L-proline degradation into L-glutamate; L-glutamate from L-proline (67)

Swiss-Prot proteins (62 in 60 organisms):
- Agaricus bisporus (White button mushroom): pruA (P78568)
- Anoxybacillus flavithermus (strain DSM 21510 / WK1): rocA (B7GFV3)
- Arabidopsis thaliana (Mouse-ear cress): ALDH12A1 (Q8VZC3)
- Aspergillus nidulans (strain FGSC A4 / ATCC 38163 / CBS 112.46 / NRRL 194 / M139) (Emericella nidulans): prnC (Q9P8I0)
- Bacillus anthracis: rocA (Q81ZF8)
- Bacillus anthracis (strain A0248): rocA (C3PBP4)
- Bacillus anthracis (strain CDC 684 / NRRL 3495): rocA (C3L546)
- Bacillus cereus (strain 03BB102): rocA (C1EV77)
- Bacillus cereus (strain AH187): rocA (B7HSW8)
- Bacillus cereus (strain AH820): rocA (B7JM99)
- Bacillus cereus (strain ATCC 10987 / NRS 248): rocA (P62028)
- Bacillus cereus (strain ATCC 14579 / DSM 31 / CCUG 7414 / JCM 2152 / NBRC 15305 / NCIMB 9373 / NCTC 2599 / NRRL B-3711): rocA (Q81IP0)
- Bacillus cereus (strain B4264): rocA (B7H4V1)
- Bacillus cereus (strain G9842): rocA (B7IUW8)
- Bacillus cereus (strain Q1): rocA (B9J1L9)
- Bacillus cereus (strain ZK / E33L): rocA (Q63GS0)
- Bacillus cytotoxicus (strain DSM 22905 / CIP 110041 / 391-98 / NVH 391-98): rocA (A7GKJ4)
- Bacillus licheniformis (strain ATCC 14580 / DSM 13 / JCM 2505 / CCUG 7422 / NBRC 12200 / NCIMB 9375 / NCTC 10341 / NRRL NRS-1264 / Gibson 46): rocA (Q65NN2)
- Bacillus mycoides (strain KBAB4) (Bacillus weihenstephanensis): rocA (A9VRG6)
- Bacillus pumilus (strain SAFR-032): rocA (A8F9T1)
- Bacillus subtilis (strain 168): putC (P94391), rocA (P39634)
- Bacillus thuringiensis (strain Al Hakam): rocA (A0R909)
- Bacillus thuringiensis subsp. konkukian (strain 97-27): rocA (Q6HP91)
- Bos taurus (Bovine): ALDH4A1 (A7YWE4)
- Danio rerio (Zebrafish) (Brachydanio rerio): aldh4a1 (Q7SY23)
- Dictyostelium discoideum (Social amoeba): DDB_G0283293 (Q54RA2)
- Escherichia coli (strain K12): putA (P09546)
- Geobacillus kaustophilus (strain HTA426): rocA (Q5L3K8)
- Geobacillus sp. (strain WCH70): rocA (C5D4J5)
- Geobacillus thermodenitrificans (strain NG80-2): rocA (A4IJP9)
- Halalkalibacterium halodurans (strain ATCC BAA-125 / DSM 18197 / FERM 7344 / JCM 9153 / C-125) (Bacillus halodurans): rocA1 (Q9K9B2), rocA2 (Q9K5Z5)
- Homo sapiens (Human): ALDH4A1 (P30038)
- Klebsiella aerogenes (Enterobacter aerogenes): putA (O52485)
- Klebsiella pneumoniae: putA (P23725)
- Mus musculus (Mouse): Aldh4a1 (Q8CHT0)
- Oceanobacillus iheyensis (strain DSM 14371 / CIP 107618 / JCM 11309 / KCTC 3954 / HTE831): rocA (Q8ERF4)
- Rattus norvegicus (Rat): Aldh4a1 (P0C2X9)
- Rhizobium meliloti (Ensifer meliloti) (Sinorhizobium meliloti): putA (P95629)
- Saccharomyces cerevisiae (strain ATCC 204508 / S288c) (Baker's yeast): PUT2 (P07275)
- Salmonella typhimurium (strain LT2 / SGSC1412 / ATCC 700720): putA (P10503)
- Schizosaccharomyces pombe (strain 972 / ATCC 24843) (Fission yeast): SPBC24C6.04 (O74766)
- Staphylococcus aureus (strain COL): rocA (Q5HCZ6)
- Staphylococcus aureus (strain JH1): rocA (A6U4T5)
- Staphylococcus aureus (strain JH9): rocA (A5IVY0)
- Staphylococcus aureus (strain MRSA252): rocA (Q6GDP4)
- Staphylococcus aureus (strain MSSA476): rocA (Q6G6C0)
- Staphylococcus aureus (strain MW2): rocA (Q8NUR2)
- Staphylococcus aureus (strain Mu3 / ATCC 700698): rocA (A7X6R7)
- Staphylococcus aureus (strain Mu50 / ATCC 700699): rocA (P63939)
- Staphylococcus aureus (strain N315): rocA (P99076)
- Staphylococcus aureus (strain NCTC 8325 / PS 47): rocA (Q2FV67)
- Staphylococcus aureus (strain Newman): rocA (A6QK44)
- Staphylococcus aureus (strain USA300 / TCH1516): rocA (A8Z3F5)
- Staphylococcus aureus (strain USA300): rocA (Q2FDV3)
- Staphylococcus aureus (strain bovine RF122 / ET3-1): rocA (Q2YWA6)
- Staphylococcus epidermidis (strain ATCC 12228 / FDA PCI 1200): rocA (Q8CN04)
- Staphylococcus epidermidis (strain ATCC 35984 / DSM 28319 / BCRC 17069 / CCUG 31568 / BM 3577 / RP62A): rocA (Q5HL59)
- Staphylococcus haemolyticus (strain JCSC1435): rocA (Q4L966)
- Staphylococcus saprophyticus subsp. saprophyticus (strain ATCC 15305 / DSM 20229 / NCIMB 8711 / NCTC 7292 / S-41): rocA (Q4A0E7)
- Verticillium dahliae (strain VdLs.17 / ATCC MYA-4575 / FGSC 10137) (Verticillium wilt): P5CDH (G2WYX6)
